Organism: Homo sapiens

Regulation collected from pathway and interaction resources:
1. MYC (Myc proto-oncogene protein) activates [this gene product] [SPIKE; PMID 17093053]
2. Signalling regulators without a cited paper, each acts on [this gene product]: AURKB [HPRD, PhosphoSite, iPTMnet, phosphoELM]; MAP3K7 [PhosphoSite]
3. AR (Androgen receptor) induces transcription of [this gene product] [DoRothEA-A, DoRothEA-reviews, HTRIdb, DoRothEA confidence A; PMID 17721441, 20610535]
4. FOXP3 (Forkhead box protein P3) regulates transcription of [this gene product] [HTRIdb; PMID 20554955]
5. Phosphorylation at Thr216 by MAP3K7 [PhosphoSite]
6. Phosphorylation at Ser326 by AURKB [HPRD, PhosphoSite, phosphoELM]
7. Binding partners, no direction known: APOBEC3C [HINT, HuRI, IntAct; PMID 34133714, 25416956, 32296183]; CCDC33 [HPRD, SPIKE; PMID 16189514, 17145710]; CIRBP [HPRD, IntAct, SPIKE; PMID 16189514, 25416956, 16713569]; FUS [HINT, IntAct; PMID 27460707, 35271311, 21988832]; FXR2 [HPRD, SPIKE; PMID 16189514, 16713569]; HNRNPK [HINT, HPRD, HuRI, IntAct, SPIKE; PMID 10749975, 16189514, 21516116, 22365833, 25416956, 32296183, 16713569]; KHDRBS1 [HINT, IntAct; PMID 35271311, 21988832, 31413325]; KHDRBS2 [HINT, HPRD, HuRI, InnateDB, IntAct, SPIKE; PMID 34133714, 16189514, 25416956, 27107012, 32296183]; KHDRBS3 [HINT, HPRD, HuRI, IntAct, SPIKE; PMID 34133714, 16189514, 32296183]; LNX1 [HPRD, HuRI, IntAct, SPIKE; PMID 16189514, 32296183, 16713569]; NABP1 [HuRI, IntAct; PMID 25416956, 32296183]; PRPF31 [HINT, HuRI, IntAct; PMID 25910212, 34133714, 32296183]; PRR3 [HINT, HuRI, IntAct; PMID 34133714, 25416956, 32296183]; PSMF1 [HPRD, SPIKE; PMID 16189514, 16713569]; RB1CC1 [SPIKE; PMID 20562859]; RBM3 [HINT, HuRI, IntAct; PMID 34133714, 25416956, 29892012, 32296183]; RBM7 [HPRD, SPIKE; PMID 16189514]; [this gene product] [HINT, HuRI, IntAct; PMID 35271311, 25416956, 27107012, 32296183]; RBMY1A1 [HuRI, IntAct; PMID 32296183]; RBMY1F [HuRI, IntAct; PMID 25416956, 32296183]; SNRPA [HINT, IntAct; PMID 35271311, 25416956]; SORBS3 [HPRD, SPIKE; PMID 16189514, 17145710]; SRSF9 [HINT, HuRI, IntAct; PMID 35271311, 32296183]; TRA2B [HINT, HPRD, HuRI, IntAct, Lit-BM-17; PMID 10749975, 12165565, 21399644, 22365833, 32296183]

Intercellular roles and location: ecm, intracellular

Target: RBMX
Identifier: P38159
Protein name: RNA-binding motif protein, X chromosome